Organism: Homo sapiens

Regulation collected from pathway and interaction resources:
- Signalling regulators without a cited paper, each activates [this gene product]: PDE6D [Wang]
- Binding partners, no direction known: GNAT1 [Cui2007, Wang]; GNB1 [Lit-BM-17, Wang; PMID 19168127, 8636150]

Intercellular roles and location: intracellular, plasma membrane

Target: GNGT2
Identifier: O14610
Protein name: Guanine nucleotide-binding protein G(I)/G(S)/G(O) subunit gamma-T2